MNXR198221: UDPglucose:thiohydroximate S-beta-D-glucosyltransferase

Reaction: UDP + (Z)-desulfoglucotropeolin = UDP-alpha-D-glucose + (Z)-2-phenyl-1-thioacetohydroximate
Mass and charge balanced.
Compounds:
- UDP (MNXM1102128; chebi:58223), C9H11N2O12P2, charge -3, SMILES O=C1C=CN([C@@H]2O[C@H](COP(=O)([O-])OP(=O)([O-])[O-])[C@@H](O)[C@H]2O)C(=O)N1
- (Z)-desulfoglucotropeolin (MNXM1368753; chebi:136422), C14H19NO6S, charge 0, SMILES OC[C@H]1O[C@@H](S/C(CC2=CC=CC=C2)=N\O)[C@H](O)[C@@H](O)[C@@H]1O
- UDP-alpha-D-glucose (MNXM1364019; chebi:58885), C15H22N2O17P2, charge -2, SMILES O=C1C=CN([C@@H]2O[C@H](COP(=O)([O-])OP(=O)([O-])O[C@H]3O[C@H](CO)[C@@H](O)[C@H](O)[C@H]3O)[C@@H](O)[C@H]2O)C(=O)N1
- (Z)-2-phenyl-1-thioacetohydroximate (MNXM2856; chebi:58176), C8H8NOS, charge -1, SMILES O/N=C(\[S-])CC1=CC=CC=C1
EC numbers: 2.4.1.195 (N-hydroxythioamide S-beta-glucosyltransferase)

The same reaction in each source database:
- KEGG R03213 (UDPglucose:thiohydroximate S-beta-D-glucosyltransferase): UDP-glucose + Phenylacetothiohydroximate <=> UDP + Desulfoglucotropeolin
- MetaCyc 2.4.1.195-RXN: UDP-alpha-D-glucose + (Z)-2-phenyl-1-thioacetohydroximate => desulfoglucotropaeolin + UDP
- Rhea 13757: (Z)-2-phenyl-1-thioacetohydroximate + UDP-alpha-D-glucose = (Z)-desulfoglucotropeolin + UDP
- ModelSEED rxn02299 (UDPglucose:thiohydroximate S-beta-D-glucosyltransferase; N-hydroxythioamide S-beta-glucosyltransferase; R03213; UDP-glucose:N-hydroxy-2-phenylethanethioamide S-beta-D-glucosyltransferase; UDP-glucose:thiohydroximate S-beta-D-glucosyltransferase; UDPG:thiohydroximate glucosyltransferase; desulfoglucosinolate-uridine diphosphate glucosyltransferase; thiohydroximate S-glucosyltransferase; thiohydroximate beta-D-glucosyltransferase; thiohydroximate glucosyltransferase; uridine diphosphoglucose-thiohydroximate glucosyltransferase): UDP-glucose + H+ + Phenylthioacetohydroximate = UDP + Desulfoglucotropeolin
- ModelSEED rxn17554 (UDP-glucose:N-hydroxy-2-phenylethanethioamide S-beta-D-glucosyltransferase; 2.4.1.195-RXN.c; N-hydroxythioamide S-beta-glucosyltransferase; UDP-glucose:thiohydroximate S-beta-D-glucosyltransferase; UDPG:thiohydroximate glucosyltransferase; desulfoglucosinolate-uridine diphosphate glucosyltransferase; thiohydroximate S-glucosyltransferase; thiohydroximate beta-D-glucosyltransferase; thiohydroximate glucosyltransferase; uridine diphosphoglucose-thiohydroximate glucosyltransferase): H+ + Phenylthioacetohydroximate + UDP-GLUCOSE = UDP + Desulfoglucotropeolin
